One subsystem of OptFlux repository model iJW145, a genome-scale metabolic model of Mycoplasmoides pneumoniae M129: 1 reaction and 1 gene.
The model file names no subsystems; reactions are grouped by the subsystem or pathway that their identifiers have in BiGG, VMH, KEGG or MetaCyc, so a group may be only a fragment of its pathway.

1. Pyrophosphate phosphohydrolase
   Pyrophosphate + H2O → 2 Orthophosphate + H+  (cytosol)
   Genes: MPN528

Subsystem: (aminomethyl)phosphonate degradation